The Salmonella Transmembrane Effector of the SPI-2 Type III Secretion System, SteD, (SteD) Family (TC 8.A.198)

Transporter Classification Database family. Class 8: Accessory Factors Involved in Transport; subclass 8.A: Auxiliary transport proteins. 2 transport systems.

8.A.198.1.1  SteD of 111 aas and 2 adjacent C-terminal TMSs. (See family description; Godlee et al. 2022).
Example: SecD of Salmonella type III secretion system
Protein: Q8Z5D3 - Putative membrane protein - Salmonella typhi - 2 TMS

8.A.198.1.2  Uncharacterized protein of 111 aas and 2 TMSs.
Example: UP of Salmonella enterica
Protein: EEO7877924.1 - hypothetical protein G6C16_003514 - Salmonella enterica - 2 TMS